2-(acetamidomethylene)-3-(hydroxymethyl)succinate (cpd39791) in ModelSEED biochemistry

formula C8H9NO6, charge -2; SMILES CC(=O)N=CC(C(=O)[O-])C(CO)C(=O)[O-]; InChIKey WWADORNBNIVUPU-UHFFFAOYSA-L

Synonyms: 2-(acetamidomethylene)-3-(hydroxymethyl)butanedioate

ChEBI 19418

Formed in:
- NADPH + O2 + 5-Pyridoxate => NADP + 2-(acetamidomethylene)-3-(hydroxymethyl)succinate (rxn48668)
Consumed in:
- 2 H2O + H+ + 2-(acetamidomethylene)-3-(hydroxymethyl)succinate => CO2 + NH3 + Acetate + 2-(Hydroxymethyl)-4-oxobutanoate (rxn49159)